EC 1.2.3.14: abscisic-aldehyde oxidase

Reaction catalysed:
- 2-cis-(+)-abscisic aldehyde + O2 + H2O = 2-cis-(+)-abscisate + H2O2 + H(+)
Other names: AOdelta
Comments:
- Acts on both (+)- and (-)-abscisic aldehyde.
- Involved in the abscisic-acid biosynthesis pathway in plants, along with EC 1.1.1.288, EC 1.13.11.51 and EC 1.14.13.93.
- While abscisic aldehyde is the best substrate, the enzyme also acts with indole-3-aldehyde, 1-naphthaldehyde and benzaldehyde as substrates, but more slowly.
Class: Oxidoreductases (EC 1.-.-.-) > Acting on the aldehyde or oxo group of donors (EC 1.2.-.-) > With oxygen as acceptor (EC 1.2.3.-)
Rhea reactions: 2-cis-(+)-abscisic aldehyde + O2 + H2O = 2-cis-(+)-abscisate + H2O2 + H(+) (RHEA:20529)
Cofactors recorded on its proteins: [2Fe-2S] cluster (1), FAD (1), Mo-molybdopterin (1)

Swiss-Prot proteins (1 in 1 organisms):
- Arabidopsis thaliana (Mouse-ear cress): AAO3 (Q7G9P4)
